IMP3 (IMP3, U3 small nucleolar ribonucleoprotein, homolog (yeast))
Signalling relations curated in SPIKE. Organism: Homo sapiens.

Interacts with: NCKIPSD (Y2H) [PMID 19060904]; LPXN (IP) [PMID 16189514]